DNA (cytosine-5)-methyltransferase 3A complex
Organism: Homo sapiens
Complex Portal accession: CPX-944
Also called: DNMT3A–3L complex
Assembly: Heterotetramer

DNA methyltransferase which methylates DNA by a cooperative mechanism via multimerization on DNA forming nucleoprotein filaments. Required for genome-wide de novo methylation, a major epigenetic mechanism that controls gene expression, genomic stability, and cell differentiation. Predominantly occurs at the C-5 position of cytosine within the symmetric CpG dinucleotide, affecting approximately 70-80% of the CpG sites throughout the genome. Also responsible fornon-CpG methylation (mainly CpA ) in oocytes, embryonic stem cells, and neural cells DNA the DNMT3A-3L complex is critical for establishing methylation at major satellite repeats and allele-specific imprinting during gametogenesis. Plays a role in paternal and maternal imprinting and is required for methylation of most imprinted loci in germ cells.

Properties: DNMT3A exists in dynamic equilibrium between an auto-inhibited and active form. On binding of histone H3 (but not H3K4me3), DNMT3A undergo a significant conformational releases the auto-inhibition ensure that the enzyme is mainly activated when unmethylated H3K4 is present. DNMT3L allosterically stimulates catalytic activity.

Gene Ontology: DNA (cytosine-5-)-methyltransferase activity (GO:0003886); catalytic complex (GO:1902494); nucleus (GO:0005634)

Components:
- DNMT3L (Inactive DNA (cytosine-5)-methyltransferase DNMT3L, UniProt Q9UJW3)
- DNMT3A (DNA (cytosine-5)-methyltransferase 3A, UniProt Q9Y6K1)

Disease: Tatton-Brown-Rahman syndrome (TBRS): An overgrowth syndrome characterized by a distinctive facial appearance, tall stature and intellectual disability. Facial gestalt is characterized by a round face, heavy horizontal eyebrows and narrow palpebral fissures. Less common features include atrial septal defects, seizures, umbilical hernia, and scoliosis.; Leukemia, acute myelogenous (AML): A subtype of acute leukemia, a cancer of the white blood cells. AML is a malignant disease of bone marrow characterized by maturational arrest of hematopoietic precursors at an early stage of development. Clonal expansion of myeloid blasts occurs in bone marrow, blood, and other tissue. Myelogenous leukemias develop from changes in cells that normally produce neutrophils, basophils, eosinophils and monocytes.; Heyn-Sproul-Jackson syndrome (HESJAS): An autosomal dominant form of microcephalic dwarfism. Affected individuals have intrauterine growth retardation, postnatal growth restrictions, proportionate short stature, microcephaly, severe developmental delay and impaired intellectual development. More variable features include sparse hair, short broad metacarpals and phalanges, and mild recurrent infections.
EC: 2.1.1.37
Rhea reactions: RHEA:13681
Reactome: R-HSA-5334143
PDB structures: 5YX2, 4U7P, 2qrv, 6BRR, 6F57, 6W89, 6W8B, 6W8D, 6W8J
ChEMBL targets: CHEMBL3137291
Evidence: physical interaction evidence used in manual assertion (ECO:0000353); intact:EBI-16126683
References: PMID 25383530, PMID 17713477